trans-3-cis-7-myristoleoyl-[acyl-carrier protein] (cpd15570) in ModelSEED biochemistry

formula C25H43N2O8PRS, charge -1, mass 563.0

BiGG t3c7mrseACP

Formed in:
- (R)-3-hydroxy-cis-myristol-7-eoyl-[acyl-carrier protein] <=> H2O + trans-3-cis-7-myristoleoyl-[acyl-carrier protein] (rxn07977, EC 4.2.1.61)
Consumed in:
- NADH + H+ + trans-3-cis-7-myristoleoyl-[acyl-carrier protein] <=> NAD + Tetradecenoyl-ACP (rxn08390, EC 1.3.1.9)
- NADPH + H+ + trans-3-cis-7-myristoleoyl-[acyl-carrier protein] <=> NADP + Tetradecenoyl-ACP (rxn08391, EC 1.3.1.10)